fosb gene expression and drug abuse
Signed pathway graph from BioCarta. Organism: Homo sapiens.
Genes (5): CDK5, FOSB, GRIA2, JUND, PPP1R1B

- FOSB activates or gives rise to (+) FOSB
- FOSB promotes (+) RNA splicing (process)
- Drugs of Abuse/Drug receptor is a complex of Drug receptor, Drugs of Abuse
- Drugs of Abuse/Drug receptor promotes (+) RNA splicing (process)
- delta-FOSB/JUND is a complex of JUND, FOSB
- delta-FOSB/JUND activates transcription of (+) GRIA2; Dynorphin; CDK5
- CDK5 activates or gives rise to (+) PPP1R1B
- GRIA2 activates or gives rise to (+) Ca2+; GRIA2